Pathway figure: Synthesis and Automated Labeling of [18F]Darapladib, a Lp-PLA2 Ligand, as Potential PET Imaging Tool of Atherosclerosis
Paper: Synthesis and Automated Labeling of [18F]Darapladib, a Lp-PLA2 Ligand, as Potential PET Imaging Tool of Atherosclerosis. Florian Guibbal, et al. ACS Med Chem Lett. 2019 May 9;10(5):743-748. PMC6511949, S1

Caption: (1) Scott et al. pathway with formation of the copper complex in situ. (2) Zlatopolskiy et al. alcohol-enhanced radiofluorination with 30% alcohol charge. (3) Radiolabeling strategy for [18F]darapladib consisting in both in situ complex formation and 30% alcohol charge.
